Receptor: Plpp6
Organism: Mus musculus
Protein name: Polyisoprenoid diphosphate/phosphate phosphohydrolase PLPP6

Ligands in cell-cell communication lists:
1. Calm1 (Calmodulin-1): listed by Cain 2020, OmniPath ligrecextra; PMID 32196115
2. Calm2 (Calmodulin-2): listed by Cain 2020
3. Calm3 (Calmodulin-3): listed by Cain 2020